BAP3 (SGD:S000002453)
GO-CAM causal activity model. Organism: Saccharomyces cerevisiae S288C.

Annotated activities:
- BAP3 has amino acid transmembrane transporter activity [PMID 10654085]
- BAP3 acts in transmembrane transport [PMID 10654085]
- BAP3 acts in amino acid transport [PMID 10654085]
Other statements:
- BAP3 (located in endoplasmic reticulum) [PMID 26928762]
- BAP3 (located in mitochondrion) [PMID 16823961]